Ankrd54 (ankyrin repeat domain 54)
Mus musculus, PhosphoSitePlus regulatory sites

Protein type: Cell cycle regulation
UniProt: Q91WK7

Modified sites with a known effect (4):
- S14 phosphorylation: GADDESRsGRSSSDG | function: molecular association, regulation; intracellular localization | protein binding: LYN (induced) | note: nuclear export, cytoplasmic accumulation | PMID 28924458
- S17 phosphorylation: DESRSGRsSSDGECA | function: molecular association, regulation; intracellular localization | protein binding: LYN (induced) | note: nuclear export, cytoplasmic accumulation | PMID 28924458
- S18 phosphorylation: ESRSGRSsSDGECAV | function: molecular association, regulation; intracellular localization | protein binding: LYN (induced) | note: nuclear export, cytoplasmic accumulation | PMID 28924458
- S19 phosphorylation: SRSGRSSsDGECAVA | function: molecular association, regulation; intracellular localization | protein binding: LYN (induced) | note: nuclear export, cytoplasmic accumulation | PMID 28924458
